Pathway figure: Imbalanced sphingolipid signaling is maintained as a core proponent of a cancerous phenotype in spite of metabolic pressure and epigenetic drift
Paper: Imbalanced sphingolipid signaling is maintained as a core proponent of a cancerous phenotype in spite of metabolic pressure and epigenetic drift. Monique M.P. Speirs, et al. Oncotarget. 2019 Jan 11;10(4):449-479. PMC6355186, F1

Caption: Ceramides result from the breakdown of more complex sphingolipids like sphingomyelins and glycosphingolipids or are synthesized de novo from serine and palmitoyl-CoA (C16 Cer shown). Ceramidase catalyzes the de-acylation of Ceramide to form sphingosine. Sphingosine Kinase phosphorylates sphingosine in an ATP-dependent manner to generate S1P. S1P is removed from the sphingolipid metabolism pathway when it is degraded by S1P Lyase, yielding precursors for phospholipid synthesis (hexadecenol and phosphoethanolamine). Ceramide can be recycled via S1P phosphatase-catalyzed dephosphorylation of S1P to reform sphingosine, which is acylated by Ceramide Synthase (CerS) to reform ceramide. The chain length of the resulting ceramide depends on the type of CerS that acts on sphingosine, e.g. CerS5 produces C16 Cer from sphingosine. C16 Cer promotes cell cycle arrest and apoptosis while S1P stimulates pro-survival and pro-proliferative signaling cascades.
